6-(7-nitro-2,1,3-benzoxadiazol-4-ylthio)hexanol
organism not stated, Comparative Toxicogenomics Database, MeSH C528479

6-(7-nitro-2,1,3-benzoxadiazol-4-ylthio)hexanol results in decreased activity of protein:
- GSTP1, GSTP2 (PMID 29667773)
